A compound

[Properties]
- Formula: C20H34O
- Exact mass: 290.2610
- Mol weight: 290.48

[Reactions]
- Copalyl diphosphate + H2O <=> this compound + Diphosphate (R09686, EC 4.2.3.45)

[Pathways]
- Diterpenoid biosynthesis (map00904)
- Biosynthesis of secondary metabolites (map01110)

The compound described above: Phyllocladan-16alpha-ol
KEGG compound C19817

[Cross-references]
- PubChem: 135626284
